4-vinylphenol O-methyltransferase
EC 2.1.1.407
Also called: 4VPMT1; 4VPMT2

[Orthologs]
* 4-vinylphenol O-methyltransferase (K29105)
